Regulon: fur regulon
Species: Bacillus subtilis 168
Database: SubtiWiki
Description: transcriptional repressor Fur family
Regulator gene: transcriptional regulator for iron transport and metabolism
Function: regulation of iron homoeostasis
Locus: BSU_23520
References: PMID 12374814, 12354229, 22389480, 29133393

Activated targets (1):
- pfeT (BSU_13850), Fe2+ efflux pump

Repressed targets (61):
- yfiY (BSU_08440), ABC transporter for the siderophore schizokinen and arthrobactin (binding protein)
Operon efeU-efeO-efeB
  - efeU (BSU_38280), elemental iron uptake system (permease)
  - efeO (BSU_38270), elemental iron uptake system (binding protein)
  - efeB (BSU_38260), heme peroxidase in elemental iron uptake
Operon yfiZ-yfhA
  - yfiZ (BSU_08450), ABC transporter for the siderophore schizokinen and arthrobactin (permease)
  - yfhA (BSU_08460), ABC transporter for the siderophore schizokinen and arthrobactin (permease)
Operon ywiE-ywjA-ywjB
  - ywiE (BSU_37240), minor cardiolipin synthetase
  - ywjA (BSU_37230), ABC transporter (ATP-binding protein)
  - ywjB (BSU_37220), unknown
Operon yusV-yusU
  - yusV (BSU_32940), ABC transporter for the siderophores Fe-enterobactin, Fe-bacillibactin, schizokinen and arthrobactin  (ATP-binding protein)
  - yusU (BSU_32930), unknown
Operon S477-ykoP
  - S477 (new_1399409_1400187), 5'UTR of ykoP
  - ykoP (BSU_13360), unknown
Operon yfmB-fecC
  - yfmB (BSU_07530), unknown
  - fecC (BSU_07520), iron/ citrate ABC transporter (binding protein)
- besA (BSU_32010), ferri-bacillibactin esterase
Operon catD-catE
  - catD (BSU_08230), unknown
  - catE (BSU_08240), catechol 2,3-dioxygenase
- fsrA (BSU_misc_RNA_69), regulatory RNA
Operon fecC-fecD-fecE-fecF
  - fecD (BSU_07510), iron/citrate ABC transporter (permease)
  - fecE (BSU_07500), iron/citrate ABC transporter (permease)
  - fecF (BSU_07490), iron/citrate ABC transporter (ATP-binding protein)
Operon ydhU/2-ydhU/1
  - ydhU/2 (BSU_05899), unknown
  - ydhU/1 (BSU_05890), unknown
- yoaJ (BSU_18630), expansin
Operon fhuB-fhuG-fhuC
  - fhuB (BSU_33310), hydroxamate siderophore ABC transporter  (ferrichrome und ferrioxamine) (permease)
  - fhuG (BSU_33300), hydroxamate siderophore ABC transporter (ferrichrome und ferrioxamine) (permease)
  - fhuC (BSU_33290), hydroxamate siderophore ABC transporter (ATP-binding protein) (ferrichrome und ferrioxamine)
Operon fpbN-fpbO-fpbP-fpbQ
  - fpbN (BSU_03800), petrobactin  ABC transporter (permease)
  - fpbO (BSU_03810), petrobactin ABC transporter (permease)
  - fpbP (BSU_03820), petrobactin ABC transporter (ATP-binding protein)
  - fpbQ (BSU_03830), petrobactin ABC transporter  (binding protein)
- btr (BSU_01640), transcription activator (AraC family)
- fbpC (BSU_22036), independent transcript
Operon feuA-feuB-feuC-ybbA
  - feuA (BSU_01630), ABC transporter for the siderophores Fe-enterobactin and Fe-bacillibactin (binding protein) 28283524
  - feuB (BSU_01620), ABC transporter for the siderophores Fe-enterobactin and Fe-bacillibactin (integral membrane protein)
  - feuC (BSU_01610), ABC transporter for the siderophores Fe-enterobactin and Fe-bacillibactin (integral membrane protein)
  - ybbA (BSU_01600), enterobactin esterase 28283524
- ycgT (BSU_03270), NADPH:ferredoxin oxidoreductase
Operon nasB-nasC-nasD-nasE-nasF
  - nasB (BSU_03320), nitrate reductase (electron transfer subunit)
  - nasC (BSU_03310), nitrate reductase (catalytic subunit)
  - nasD (BSU_03300), assimilatory nitrite reductase (subunit)
  - nasE (BSU_03290), assimilatory nitrite reductase (subunit)
  - nasF (BSU_03280), uroporphyrinogen methyltransferase
Operon dhbA-dhbC-dhbE-dhbB-dhbF-ybdZ
  - dhbA (BSU_32000), 2,3-dihydro-2,3-dihydroxybenzoate dehydrogenase
  - dhbC (BSU_31990), isochorismate synthase
  - dhbE (BSU_31980), 2,3-dihydroxybenzoate-AMP ligase (enterobactin synthetase component E)
  - dhbB (BSU_31970), isochorismatase
  - dhbF (BSU_31960), unknown
  - ybdZ (BSU_31959), unknown
- yfkM (BSU_07850), glyoxalase III-like enzyme
- fhuD (BSU_33320), hydroxamate siderophore ABC transporter (only ferrichrome) (binding protein)
Operon ykuN-ykuO-ykuP
  - ykuN (BSU_14150), flavodoxin
  - ykuO (BSU_14160), unknown
  - ykuP (BSU_14170), flavodoxin
- yxeB (BSU_39610), hydroxamate siderophore ABC transporter
- hmoA (BSU_07150), heme monooxygenase
Operon fbpA-fbpB
  - fbpA (BSU_04536), Fur-regulated basic protein, acts as RNA chaperone for [a gene]
  - fbpB (BSU_04530), Fur-regulated basic protein, acts as RNA chaperone for [a protein], response to iron limitation
- yfhC (BSU_08480), unknown
- yhfQ (BSU_10330), iron/ citrate ABC transporter (solute-binding protein)

Targets with no stated sign (3):
- dctP (BSU_04470), C4-dicarboxylate transport protein: indirect effect
Operon gltA-gltB
  - gltA (BSU_18450), glutamate synthase (large subunit): indirect effect
  - gltB (BSU_18440), glutamate synthase (small subunit): indirect effect
